Organism: Prochlorococcus marinus (strain MIT 9301)

Sub-pathway: (R)-lactate from methylglyoxal
Step 2 of 2: Hydroxyacylglutathione hydrolase, gene gloB (P9301_05851), UniProt A3PBT3, EC 3.1.2.6
  an S-(2-hydroxyacyl)glutathione + H2O = a 2-hydroxy carboxylate + glutathione + H(+) [RHEA:21864]
  Cofactors: Zn(2+)
  Function: Thiolesterase that catalyzes the hydrolysis of S-D-lactoyl-glutathione to form glutathione and D-lactic acid.
  Evidence for the pathway: by sequence model

Pathway: methylglyoxal degradation (secondary metabolite metabolism) in Prochlorococcus marinus (strain MIT 9301).
